Organism: Homo sapiens
Source: CellPhoneDB v5

Ligand -> receptor pairs (+ joins subunits):
1. CRH -> CRHR1 (ligand-receptor)
2. CRH -> CRHR2 (ligand-receptor)

Ligand-side genes: CRH (Corticotropin-releasing hormone)
Receptor genes: CRHR1 (Corticotropin-releasing hormone receptor 1); CRHR2 (Corticotropin-releasing hormone receptor 2)

Signalling family: Signaling by Corticotropin-releasing factor